Reaction: dTDP 1-ester with (6R)-5,6-dihydro-4-hydroxy-6-methyl-5-oxo-2H-pyran <-> Maltol (SABIO-RK)